# RasGAP-AURKA/AURKB-survivin complex

Organism: Homo sapiens

## Subunits
Baculoviral IAP repeat-containing protein 5 (BIRC5, UniProt O15392). Multitasking protein that has dual roles in promoting cell proliferation and preventing apoptosis. Component of a chromosome passage protein complex (CPC) which is essential for chromosome alignment and segregation during mitosis and cytokinesis. Acts as an important regulator of the localization of this complex; directs CPC movement to different locations from the inner centromere during prometaphase to midbody during cytokinesis and participates in the organization of the center spindle by associating with polymerized microtubules. The complex with RAN plays a role in mitotic spindle formation by serving as a physical scaffold to help deliver the RAN effector molecule TPX2 to microtubules. May counteract a default induction of apoptosis in G2/M phase. The acetylated form represses STAT3 transactivation of target gene promoters. May play a role in neoplasia. Inhibitor of CASP3 and CASP7. Isoform 2 and isoform 3 do not appear to play vital roles in mitosis. Isoform 3 shows a marked reduction in its anti-apoptotic effects when compared with the displayed wild-type isoform.
Ras GTPase-activating protein 1 (RASA1, UniProt P20936). Inhibitory regulator of the Ras-cyclic AMP pathway. Stimulates the GTPase of normal but not oncogenic Ras p21; this stimulation may be further increased in the presence of NCK1.